Pathway figure: Summary of the mechanisms that myocardial protection mediated by melatonin through receptor and non-receptor pathways
Paper: Cardioprotective Role of Melatonin in Acute Myocardial Infarction. Zhenhong Fu, et al. Front Physiol. 2020;11:366. PMC7201093, F1
Text mining of the figure suggests these Homo sapiens genes: NOTCH1, MFN2, SIRT1, BDNF, BAX, BAD, FAS, MCL1, SIRT3, GSK3B, RORA, RYR2, JAK2

Caption: A summary of the mechanisms that myocardial protection mediated by melatonin through receptor and non-receptor pathways. Melatonin has a biological role mainly by being bound to receptors. There are three downstream signal pathways of MT1/2, namely MAPK-ERK signal pathway, AMP-dependent protein kinase (AMPK) signal pathway and PI3K-Akt signal pathway. Melatonin also activates STAT3, a signal transducer and activator of transcription factor for antioxidant enzymes, by activating SAFE pathway. Besides, melatonin activates the Notch1 pathway, thus inhibiting PIK3 function. These downstream signaling molecules are crossed and connected within the cell. In addition, melatonin also enters cells where it has direct biological effects. It promotes the release of NO, enhances the activity of iNOS and boosts the expression of SIRT3 via the activation of PKB-Akt. The ultimate effects of these responses are to reduce oxidative stress, inflammatory responses, and to protect mitochondrial function, thereby reducing cardiomyocyte apoptosis.
